# GluK2 glutamate ionotropic kainate-type receptor complex
Organism: Rattus norvegicus
Complex Portal accession: CPX-8635
Also called: Kainate 2 receptor complex; KAR receptor complex; GluK2 complex; Glutamate receptor 6 complex (GluR6)
Assembly: Homotetramer

An ionotropic glutamate receptor which localizes either post-synaptically to drive synaptic depolarization or pre-synaptically to regulate neurotransmitter release. Belonging to the kainate-type glutamate receptors (KARs) sub-family, GluKs are ligand-gated cation channels activated by the neurotransmitter L-glutamate. GluKs play complex roles in neural development and CNS function.

Properties: GluKs are modular in structure, where a receptor is comprised of an extracellular N-terminal domain (NTD), a ligand-binding domain (LBD), three transmembrane domains (TMDs), a re-entrant P loop, and an intracellular C-terminal domain. GluKs are able to co-assemble to generate functionally diverse receptors with a range of biophysical properties. GluKs form tetrameric cation conductive channels that become activated by glutamate released presynaptically. GluK binding to L-glutamate results in a conformational change which leads to the opening of the cation channel. This causes the conversion of a chemical signal into an electrical impulse and an influx of calcium and sodium ions, leading to membrane depolarization. The receptor then desensitizes rapidly and enters a transient inactive state, characterized by the presence of the bound agonist.

Gene Ontology: glutamate receptor signaling pathway (GO:0007215); kainate selective glutamate receptor activity (GO:0015277); glutamate binding (GO:0016595); kainate selective glutamate receptor complex (GO:0032983); glutamatergic synapse (GO:0098978); ligand-gated monoatomic ion channel activity involved in regulation of presynaptic membrane potential (GO:0099507)

Components:
1. Grik2 (Glutamate receptor ionotropic, kainate 2, UniProt P42260), 4 copies

PDB structures: 8FWR, 5KUH, 8FWS, 5KUF, 8FWT, 8FWV, 8FWW, 8FWU, 8FWQ
EMDB maps: EMD-28775, EMD-29516, EMD-8290, EMD-29517, EMD-8289, EMD-29518, EMD-29520, EMD-29521, EMD-29519, EMD-29515
Evidence: physical interaction evidence used in manual assertion (ECO:0000353); wwpdb:8F0O
References: PMID 21893069, PMID 36857176, PMID 34706237, PMID 27580033, PMID 34739836